A biochemical reaction

Equation
UDP-N-acetyl-alpha-D-glucosamine + 3-O-(alpha-D-Mannosyl)-L-threonyl-[protein] <=> UDP + 3-O-[N-Acetyl-beta-D-glucosaminyl-(1->4)-alpha-D-mannosyl]-L-threonyl-[protein]

Compounds
  UDP (C00015, C9H14N2O12P2)
  UDP-N-acetyl-alpha-D-glucosamine (C00043, C17H27N3O17P2)
  3-O-(alpha-D-Mannosyl)-L-threonyl-[protein] (C20722, C11H18N2O8R2)
  3-O-[N-Acetyl-beta-D-glucosaminyl-(1->4)-alpha-D-mannosyl]-L-threonyl-[protein] (C20723, C19H31N3O13R2)

Substrate-product pairs
  UDP / UDP-N-acetyl-alpha-D-glucosamine (RC00005)
  3-O-(alpha-D-Mannosyl)-L-threonyl-[protein] / 3-O-[N-Acetyl-beta-D-glucosaminyl-(1->4)-alpha-D-mannosyl]-L-threonyl-[protein] (RC00049)

Name of this reaction: UDP-N-acetyl-alpha-D-glucosamine:alpha-D-mannosyl-threonyl-[protein] 4-beta-N-acetyl-D-glucosaminyltransferase
KEGG reaction R10596

Enzymes
  protein O-mannose beta-1,4-N-acetylglucosaminyltransferase (EC 2.4.1.312)

Orthologs
  protein O-mannose beta-1,4-N-acetylglucosaminyltransferase (POMGNT2, GTDC2, K18207): human POMGNT2

Cross-references
  RHEA: 37666
